Operon: ydaJ to ydaN operon
Species: Bacillus subtilis 168
Database: SubtiWiki

Genes in order:
1. ydaJ (BSU_04270): lipoprotein
2. ydaK (BSU_04280): putative c-di-GMP receptor protein, general stress protein
3. ydaL (BSU_04290): unknown
4. ydaM (BSU_04300): unknown
5. ydaN (BSU_04310): unknown

Sigma factor: sigB
